EC 1.6.5.2: NAD(P)H dehydrogenase (quinone) (BRENDA) (part 9 of 10)

Protein in Giardia intestinalis: amitochondriate eukaryote [Sanchez 2001]
Substrates and products in Giardia intestinalis: 1,4-naphthoquinone + NAD(P)H -> 1,4-naphthohydroquinone + NAD(P)+ [Sanchez 2001]; 2-methyl-1,4-naphthoquinone + NAD(P)H -> 2-methyl-1,4-naphthoquinol + NAD(P)+ [Sanchez 2001]; 3-(4,5-dimethylthiazol-2-yl)-2,5-diphenyltetrazolium bromide + NAD(P)H -> reduced 3-(4,5-dimethylthiazol-2-yl)-2,5-diphenyltetrazolium bromide + NAD(P)+ [Sanchez 2001]; K3[Fe(CN)6] + NAD(P)H -> K4[Fe(CN)6] + NAD(P)+ [Sanchez 2001]; menadione + NADH + H+ <=> menadiol + NAD+ [Sanchez 2001]; methyl red + NAD(P)H -> reduced methyl red + NAD(P)+ [Sanchez 2001]; naphthoquinone + NADH + H+ <=> naphthoquinol + NAD+ [Sanchez 2001]
Inhibitors (-) in Giardia intestinalis: 1,10-phenanthroline [Sanchez 2001]; 3,3'-methylene-bis(4-hydroxycoumarin) [Sanchez 2001]; N-ethylmaleimide [Sanchez 2001]; quercetin [Sanchez 2001]; quinacrine dihydrochloride (0.05 mM, 65-95% inhibition depending on substrate) [Sanchez 2001]
Ki in Giardia intestinalis: 0.00095 mM for dicoumarol (cofactor NADH) [Sanchez 2001]; 0.00109 mM for dicoumarol (cofactor NADH) [Sanchez 2001]; 0.00412 mM for dicoumarol (cofactor NADPH) [Sanchez 2001]; 0.00511 mM for dicoumarol (cofactor NADPH) [Sanchez 2001]
KM in Giardia intestinalis: 0.000188 mM for menadione (cofactor NADH) [Sanchez 2001]; 0.00024 mM for menadione (cofactor NADPH) [Sanchez 2001]; 0.000437 mM for naphthoquinone (cofactor NADH) [Sanchez 2001]; 0.00059 mM for naphthoquinone (cofactor NADPH) [Sanchez 2001]; 0.03 mM for NADPH (reduction of menadione) [Sanchez 2001]; 0.033 mM for NADPH (reduction of naphthoquinone) [Sanchez 2001]; 0.045 mM for NADH (reduction of naphthoquinone) [Sanchez 2001]; 0.549 mM for NADH (reduction of menadione) [Sanchez 2001]
kcat in Giardia intestinalis: 23.1 s-1 for menadione (cofactor NADH) [Sanchez 2001]; 29.9 s-1 for naphthoquinone (cofactor NADH) [Sanchez 2001]; 31.7 s-1 for NADH (reduction of menadione) [Sanchez 2001]; 34.8 s-1 for menadione (cofactor NADPH) [Sanchez 2001]; 39.3 s-1 for naphthoquinone (cofactor NADPH) [Sanchez 2001]; 47.5 s-1 for NADPH (reduction of naphthoquinone) [Sanchez 2001]; 52.7 s-1 for NADPH (reduction of menadione) [Sanchez 2001]; 62.7 s-1 for NADH (reduction of naphthoquinone) [Sanchez 2001]
Cloning in Giardia intestinalis: expression in Escherichia coli [Sanchez 2001]
Purification in Giardia intestinalis: recombinant enzyme [Sanchez 2001]

Protein in Archaeoglobus fulgidus: Atu1728 (P58795) (tryptophan repressor-binding protein) [Patridge 2006]; AF_0343 (O29904) [Zafar 2009]
Natural substrates and products in Archaeoglobus fulgidus: role of enzyme in protecting against environmental stressors [Patridge 2006]
Substrates and products in Archaeoglobus fulgidus: 1,4-benzoquinone + NAD(P)H + H+ -> 1,4-benzoquinol + NAD(P)+ [Patridge 2006]; 1,4-benzoquinone + NADH + H+ <=> 1,4-benzoquinol + NAD+ [Patridge 2006]; 1,4-naphthoquinone + NAD(P)H -> 1,4-naphthohydroquinone + NAD(P)+ [Patridge 2006]; 2,3-dihydroxy-5-methyl-1,4-benzoquinone + NAD(P)H -> 2,3-dihydroxy-5-methyl-1,4-benzoquinol + NAD(P)+ [Patridge 2006]; menadione + NAD(P)H -> reduced menadione + NAD(P)+ [Patridge 2006]; NAD(P)H + H+ + oxidized 2,6-dichlorophenolindophenol -> NAD(P)+ + reduced 2,6-dichlorophenolindophenol [Patridge 2006]; [Fe(CN)6]3- + NAD(P)H -> [Fe(CN)6]4- + NAD(P)+ [Patridge 2006]
Cofactors in Archaeoglobus fulgidus: FMN (one molecule per monomer) [Patridge 2006]; FMN (oligomeric flavoprotein binding one FMN per monomer) [Zafar 2009]
KM in Archaeoglobus fulgidus: 0.019 mM for NADH (pH 7.2, 37°C) [Patridge 2006]; 0.031 mM for NADPH (pH 7.2, 37°C) [Patridge 2006]; 0.037 mM for 1,4-benzoquinone (pH 7.2, 37°C) [Patridge 2006]
kcat in Archaeoglobus fulgidus: 120 s-1 for NADH (pH 7.2, 37°C) [Patridge 2006]; 170 s-1 for NADPH (pH 7.2, 37°C) [Patridge 2006]; 3200 s-1 for 1,4-benzoquinone (pH 7.2, 37°C) [Patridge 2006]
Specific activity in Archaeoglobus fulgidus: 1300 µmol/min/mg (substrate menadione, pH 7.2, 37°C) [Patridge 2006]; 1400 µmol/min/mg (substrate 2,6-dichlorophenolindophenol, pH 7.2, 37°C) [Patridge 2006]; 1400 µmol/min/mg (substrate [Fe(CN)6]3-, pH 7.2, 37°C) [Patridge 2006]; 6700 µmol/min/mg (substrate 2,3-dihydroxy-5-methyl-1,4-benzoquinone, pH 7.2, 37°C) [Patridge 2006]; 8900 µmol/min/mg (substrate 1,4-naphthoquinone, pH 7.2, 37°C) [Patridge 2006]; 25000 µmol/min/mg (substrate 1,4-benzoquinone, pH 7.2, 37°C) [Patridge 2006]
Subunits in Archaeoglobus fulgidus: dimer (2 * 22100, SDS-PAGE) [Patridge 2006]; tetramer (4 * 22100, SDS-PAGE) [Patridge 2006]; oligomer [Zafar 2009]
Molecular weight in Archaeoglobus fulgidus: 22100 Da (2 * 22100, SDS-PAGE) [Patridge 2006]; 22100 Da (4 * 22100, SDS-PAGE) [Patridge 2006]; 52000 Da (gel filtration) [Patridge 2006]; 89000 Da (dynamic light scattering) [Patridge 2006]
pH range in Archaeoglobus fulgidus: 5-8.5 (more than 95% of maximum activity within this range) [Patridge 2006]
Application in Archaeoglobus fulgidus: analysis (the enzyme is a catalyst for 1,4-dihydronicotinamide adenine dinucleotide-dependent amperometric biosensors and biofuel cells. For NADH detection, a linear range between 0.005 mM and 1 mM, a limit of detection of 0.003 mM, and a high sensitivity can be reached) [Zafar 2009]
Names used in Archaeoglobus fulgidus: WrbA [Patridge 2006, Zafar 2009]

Protein in Hevea brasiliensis: Müll.-Arg. [Chareonthiphakorn 2002]
Substrates and products in Hevea brasiliensis: 2-methyl-1,4-naphthoquinone + NADH -> 2-methyl-1,4-naphthoquinol + NAD+ [Chareonthiphakorn 2002]; 2-methyl-1,4-naphthoquinone + NADPH -> 2-methyl-1,4-naphthoquinol + NADp+ [Chareonthiphakorn 2002]; duroquinone + NADH -> ? + NAD+ [Chareonthiphakorn 2002]; duroquinone + NADPH -> ? + NADP+ [Chareonthiphakorn 2002]; juglone + NADH -> dihydrojuglone + NAD+ [Chareonthiphakorn 2002]; juglone + NADPH -> dihydrojuglone + NADP+ [Chareonthiphakorn 2002]; p-benzoquinone + NADH -> benzohydroquinone + NAD+ [Chareonthiphakorn 2002]; p-benzoquinone + NADPH -> p-benzohydroquinone + NADP+ [Chareonthiphakorn 2002]; plumbagin + NADH -> ? + NAD+ [Chareonthiphakorn 2002]; plumbagin + NADPH -> ? + NADP+ [Chareonthiphakorn 2002]
Cofactors in Hevea brasiliensis: NADH [Chareonthiphakorn 2002]; NADPH [Chareonthiphakorn 2002]
KM in Hevea brasiliensis: 0.2 mM for NADH (pH 8.0, reaction with plumbagin) [Chareonthiphakorn 2002]; 0.204 mM for NADH (pH 8.0, reaction with menadione) [Chareonthiphakorn 2002]; 0.25 mM for NADH (pH 8.0, reaction with juglone) [Chareonthiphakorn 2002]; 0.27 mM for NADPH (pH 8.0, reaction with plumbagin) [Chareonthiphakorn 2002]; 0.286 mM for NADPH (pH 8.0, reaction with juglone) [Chareonthiphakorn 2002]; 0.322 mM for NADPH (pH 8.0, reaction with menadione) [Chareonthiphakorn 2002]; 0.333 mM for NADH (pH 8.0, reaction with p-benzoquinone) [Chareonthiphakorn 2002]; 0.375 mM for NADH (pH 8.0, reaction with duroquinone) [Chareonthiphakorn 2002]; 0.384 mM for NADPH (pH 8.0, reaction with p-benzoquinone) [Chareonthiphakorn 2002]; 0.435 mM for duroquinone (pH 8.0, reaction with duroquinone) [Chareonthiphakorn 2002]
Specific activity in Hevea brasiliensis: 1.23 µmol/min/mg [Chareonthiphakorn 2002]
Source tissue in Hevea brasiliensis: latex [Chareonthiphakorn 2002]
Subunits in Hevea brasiliensis: tetramer (4 * 21000, SDS-PAGE) [Chareonthiphakorn 2002]
Molecular weight in Hevea brasiliensis: 21000 Da (4 * 21000, SDS-PAGE) [Chareonthiphakorn 2002]; 83000 Da (gel filtration) [Chareonthiphakorn 2002]
pH optimum in Hevea brasiliensis: 8 [Chareonthiphakorn 2002]
pH range in Hevea brasiliensis: 5-9 (pH 5.0: about 45% of maximal activity, pH 9.0: about 55% of maximal activity) [Chareonthiphakorn 2002]
Thermal stability in Hevea brasiliensis: 80 °C (10 h, more than 70% of the latex enzyme activity is retained) [Chareonthiphakorn 2002]
Names used in Hevea brasiliensis: NAD(P)H quinone reductase [Chareonthiphakorn 2002]; NAD(P)H-QR [Chareonthiphakorn 2002]

Protein in Pseudomonas putida: gene chrR [Gonzalez 2005]
Reaction and mechanism in Pseudomonas putida: NAD(P)H + H+ + a quinone = NAD(P)+ + a hydroquinone (reaction mechanism) [Gonzalez 2005]
Natural substrates and products in Pseudomonas putida: ChrR minimizes intracellular H2O2 stress [Gonzalez 2005]
Substrates and products in Pseudomonas putida: benzoquinone + NADH -> ? [Gonzalez 2005]; chromate(IV) + H2O -> chromate(III) + H2O2 [Gonzalez 2005]; coenzyme Q1 + NADH -> ? [Gonzalez 2005]; duroquinone + NADH -> ? [Gonzalez 2005]; menadione + NADH -> ? [Gonzalez 2005]; ChrR reduces quinones by simultaneous two-electron transfer, avoiding formation of highly reactive semiquinone intermediates and producing quinols that promote tolerance of H2O2 [Gonzalez 2005]
Cofactors in Pseudomonas putida: flavin (flavoenzyme) [Gonzalez 2005]; NADH [Gonzalez 2005]
Activators (+) in Pseudomonas putida: about 10fold induction of enzyme expression by H2O2 [Gonzalez 2005]
KM in Pseudomonas putida: steady-state kinetic analysis of the quinone reductase activity [Gonzalez 2005]; 0.11 mM for benzoquinone (pH 7.5, 70°C) [Gonzalez 2005]; 0.12 mM for coenzyme Q1 (pH 8.5, 60°C) [Gonzalez 2005]; 0.21 mM for duroquinone (pH 8.0, 70°C) [Gonzalez 2005]; 0.23 mM for menadione (pH 8.0, 60°C) [Gonzalez 2005]; 0.26 mM for chromate(IV) (pH 5.0, 70°C) [Gonzalez 2005]
kcat in Pseudomonas putida: 5.8 s-1 for chromate(IV) (pH 5.0, 70°C) [Gonzalez 2005]; 6.4 s-1 for coenzyme Q1 (pH 8.5, 60°C) [Gonzalez 2005]; 25 s-1 for duroquinone (pH 8.0, 70°C) [Gonzalez 2005]; 440 s-1 for menadione (pH 8.0, 60°C) [Gonzalez 2005]; 930 s-1 for benzoquinone (pH 7.5, 70°C) [Gonzalez 2005]
Localisation in Pseudomonas putida: soluble [Gonzalez 2005]
Source tissue in Pseudomonas putida: cell culture (H2O2-scavenging and growth of wild-type, overexpressing, and knockout cells, overview) [Gonzalez 2005]
Variants in Pseudomonas putida: construction of ChrR overexpressing and knockout mutant strains showing increased and abolished tolerance of H2O2, respectively, enhancing the activity of ChrR in a chromate-remediating bacterial strain may not only increase the rate of chromate transformation, it may also augment the capacity of these cells to withstand the unavoidable production of H2O2 that accompanies chromate reduction, overview [Gonzalez 2005]
pH optimum in Pseudomonas putida: 5 (chromate reductase activity) [Gonzalez 2005]; 7.5-8.5 (quinone reductase activity) [Gonzalez 2005]
Temperature optimum in Pseudomonas putida: 60-70 °C [Gonzalez 2005]
Cloning in Pseudomonas putida: gene chrR, quantitative expression analysis and profile [Gonzalez 2005]
Names used in Pseudomonas putida: chromate reductase [Gonzalez 2005]; ChrR [Gonzalez 2005]; Quinone reductase [Gonzalez 2005]

Protein in Canis lupus familiaris: studied in [Wosilait 1960]
Substrates and products in Canis lupus familiaris: 2-methyl-1,4-naphthoquinone + NAD(P)H -> 2-methyl-1,4-naphthoquinol + NAD(P)+ (artificial acceptor, trivial name menadione) [Wosilait 1960]; 2-methyl-3-phytyl-1,4-naphthoquinone + NAD(P)H -> 2-methyl-3-phytyl-1,4-naphthohydroquinone + NAD(P)+ (trivial name vitamin K1) [Wosilait 1960]; 2-methyl-3-phytyl-1,4-naphthoquinone + NAD(P)H -> 2-methyl-3-phytyl-1,4-naphthohydroquinone + NAD(P)+ (no activity with vitamin K1 diphosphate, menadione diphosphate, vitamin K1 oxide, d-alpha-tocopherol and d-alpha-tocoquinone) [Wosilait 1960]; benzoquinone + 2 NAD(P)H + H+ -> benzohydroquinone + 2 NAD(P)+ [Wosilait 1960]; coenzyme Q10 + NAD(P)H -> reduced coenzyme Q10 + NAD(P)+ [Wosilait 1960]
Cofactors in Canis lupus familiaris: deamino-NADH [Wosilait 1960]; FAD (stimulates) [Wosilait 1960]; FMN (stimulation) [Wosilait 1960]; NADH [Wosilait 1960]; NADPH [Wosilait 1960]
Inhibitors (-) in Canis lupus familiaris: 1,10-phenanthroline (1 mM, 50% inhibition) [Wosilait 1960]; 2,4-Dinitroaniline (0.1 mM, 33% inhibition) [Wosilait 1960]; 2,4-Dinitronaphthol (0.1 mM, 90% inhibition) [Wosilait 1960]; 2,4-dinitrophenol (0.1 mM, 39% inhibition) [Wosilait 1960]; 3,3'-methylene-bis(4-hydroxycoumarin) (0.1 mM, 97% inhibition) [Wosilait 1960]; 8-hydroxyquinoline (1 mM, 50% inhibition) [Wosilait 1960]; alpha,alpha'-dipyridyl (IC50: 1 mM) [Wosilait 1960]; ethyl bis(2-hydroxy-4-oxo-4H-chromen-3-yl)acetate (trivial tromexan, 0.1 mM, 79% inhibition) [Wosilait 1960]; Phenindione (0.1 mM, 92% inhibition) [Wosilait 1960]; salicylate (1 mM, 62% inhibition) [Wosilait 1960]; warfarin (1 mM, 70% inhibition) [Wosilait 1960]
IC50 in Canis lupus familiaris: 1 mM for alpha,alpha'-dipyridyl (IC50: 1 mM) [Wosilait 1960]
Specific activity in Canis lupus familiaris: 2.9 µmol/min/mg [Wosilait 1960]
Localisation in Canis lupus familiaris: mitochondrion [Wosilait 1960]
Source tissue in Canis lupus familiaris: liver [Wosilait 1960]
pH optimum in Canis lupus familiaris: 9.7 (decrease above) [Wosilait 1960]
Thermal stability in Canis lupus familiaris: some days [Wosilait 1960]; 20 °C (several h) [Wosilait 1960]; 57 °C (5 min, 90% loss of activity) [Wosilait 1960]
Stability in Canis lupus familiaris: stable to dialysis against 0.01 M potassium phosphate buffer, pH 7.5 and 0.01 M Tris buffer, pH 8.2 and 8.9, 16 h or more at 3°C [Wosilait 1960]

Protein in Saccharomyces cerevisiae: LOT6 (Q07923) [Bafana 2008]; studied in [Murai 2010]
Reaction and mechanism in Saccharomyces cerevisiae: NAD(P)H + H+ + a quinone = NAD(P)+ + a hydroquinone (ping-pong reaction mechanism) [Murai 2010]
Natural substrates and products in Saccharomyces cerevisiae: NADH + H+ + a quinone -> NAD+ + a hydroquinone [Murai 2010]; NADPH + H+ + a quinone -> NADP+ + a hydroquinone [Murai 2010]
Substrates and products in Saccharomyces cerevisiae: NADH + H+ + benzoquinone -> NAD+ + benzoquinol [Murai 2010]; NADPH + H+ + benzoquinone -> NADP+ + benzoquinol [Murai 2010]
Cofactors in Saccharomyces cerevisiae: FMN [Bafana 2008, Murai 2010]; NADH [Bafana 2008, Murai 2010]; NADPH [Bafana 2008, Murai 2010]
Inhibitors (-) in Saccharomyces cerevisiae: benzoquinol (shows noncompetitive inhibition in all conditions, it can bind to multiple enzyme forms or sites, even when either of the substrates (NADH or benzoquinone) is present at high concentrations) [Murai 2010]; the product inhibition pattern expected if WrbA follows a ping pong mechanism is that the pairs NAD/BQ and NADH/BQH2 display competitive inhibition, whereas the pairs NAD/NADH and BQ/BQH2 display non-competitive inhibition [Murai 2010]; NAD+ (noncompetitive inhibition with either substrate when the other substrate is at low concentrations. At high NADH concentrations, NAD and benzoquinone are competitive, indicating they bind to a common site or sites) [Murai 2010]
KM in Saccharomyces cerevisiae: WrbA steady-state kinetics, overview. Initial velocity as a function of either NADH or benzoquinone concentration present one or two Michaelis-Menten phases depends on the temperature at which the enzyme is held prior to assay. The effect of temperature is reversible, suggesting an intramolecular conformational process [Murai 2010]; 14.9 mM for benzoquinone (at 0.02 mM, pH 6.0, 23°C) [Murai 2010]; 16.2 mM for NADH (at 0.02 mM, pH 6.0, 23°C) [Murai 2010]; 19 mM for NADH (at 0.01 mM, pH 6.0, 23°C) [Murai 2010]; 19 mM for benzoquinone (at 0.01 mM, pH 6.0, 23°C) [Murai 2010]; 19.3 mM for benzoquinone (at 0.05 mM, pH 6.0, 23°C) [Murai 2010]; 20.7 mM for NADH (at 0.05 mM, pH 6.0, 23°C) [Murai 2010]; 28.2 mM for NADH (at 0.1 mM, pH 6.0, 23°C) [Murai 2010]; 36.3 mM for benzoquinone (at 0.1 mM, pH 6.0, 23°C) [Murai 2010]
Subunits in Saccharomyces cerevisiae: dimer-tetramer assembly equilibrium documented for apoWrbA by analytical ultracentrifugation, large effect of temperature on the subunit assembly state of both apo- and holoWrbA, overview [Murai 2010]; tetramer (three subunits of the tetrameric enzyme contribute to each of four identical, cavernous active sites that appear to accommodate NAD(P)H or various quinones, but not simultaneously, suggesting an obligate tetramer with a ping-pong mechanism in which NAD departs before oxidized quinone binds) [Murai 2010]
pH optimum in Saccharomyces cerevisiae: 6 (assay at) [Murai 2010]
Temperature optimum in Saccharomyces cerevisiae: 23 °C (assay at room temperature) [Murai 2010]
Names used in Saccharomyces cerevisiae: azoreductase [Bafana 2008]; FMN-dependent NAD(P)H:quinone oxidoreductase [Murai 2010]; WrbA [Murai 2010]

Protein in Beta vulgaris: studied in [Ian Menz 1996]
Substrates and products in Beta vulgaris: 2 ferricyanide + NADH -> 2 ferrocyanide + NAD+ + H+ (60% activity compared to the reactions of NADPH or NADH with 2,3-dimethoxy-5-methyl-1,4-benzoquinone) [Ian Menz 1996]; deamino-NADH + H+ + 2,3-dimethoxy-5-methyl-1,4-benzoquinone -> deamino-NAD+ + 2,3-dimethoxy-5-methyl-1,4-benzoquinol (45% activity compared to NADPH or NADH) [Ian Menz 1996]; NADH + H+ + 2,3-dimethoxy-5-methyl-1,4-benzoquinone -> NAD+ + 2,3-dimethoxy-5-methyl-1,4-benzoquinol [Ian Menz 1996]; NADH + H+ + ubiquinone-0 -> NAD+ + ubiquinol-0 [Ian Menz 1996]; NADPH + H+ + 2,3-dimethoxy-5-methyl-1,4-benzoquinone -> NADP+ + 2,3-dimethoxy-5-methyl-1,4-benzoquinol (100% activity) [Ian Menz 1996]
Cofactors in Beta vulgaris: FAD [Ian Menz 1996]; NADH [Ian Menz 1996]; NADPH [Ian Menz 1996]
Inhibitors (-) in Beta vulgaris: 4-chloromercuribenzoate (74% residual activity at 0.15 mM) [Ian Menz 1996]; ADP (86% residual activity at 0.2 mM) [Ian Menz 1996]; ATP (91% residual activity at 0.2 mM) [Ian Menz 1996]; dicumarol (most potent inhibitor, 12% residual activity at 0.15 mM) [Ian Menz 1996]; EGTA (95% residual activity at 5 mM) [Ian Menz 1996]; Mersalyl (68% residual activity at 0.15 mM) [Ian Menz 1996]; insensitive to rotenone, Ca2+, platanetin and flavone have no effect on the NADH:2,3-dimethoxy-5-methyl-1,4-benzoquinone reductase activity of the purified enzyme [Ian Menz 1996]; NAD+ (96% residual activity at 0.2 mM) [Ian Menz 1996]; NADP+ (95% residual activity at 0.2 mM) [Ian Menz 1996]
KM in Beta vulgaris: 0.0065 mM for ubiquinone-0 (in 10 mM bis-Tris-propane buffer (pH 7.2), at 25°C) [Ian Menz 1996]; 0.34 mM for NADH (in 10 mM bis-Tris-propane buffer (pH 7.2), at 25°C) [Ian Menz 1996]
Localisation in Beta vulgaris: mitochondrion [Ian Menz 1996]
Source tissue in Beta vulgaris: root [Ian Menz 1996]
Subunits in Beta vulgaris: homodimer (2 * 43000, SDS-PAGE) [Ian Menz 1996]
Molecular weight in Beta vulgaris: 43000 Da (2 * 43000, SDS-PAGE) [Ian Menz 1996]; 86000 Da (gel filtration) [Ian Menz 1996]
pH optimum in Beta vulgaris: 6.5 [Ian Menz 1996]
pH range in Beta vulgaris: 5.5-7.5 (the enzyme maintains greater than 90% of its maximal activity between pH 5.5 and 7.5) [Ian Menz 1996]
Purification in Beta vulgaris: blue affinity column chromatography, Resource Q column chromatography, and Superdex 200 gel filtration [Ian Menz 1996]
Names used in Beta vulgaris: Internal NADH dehydrogenase [Ian Menz 1996]

Protein in Cupriavidus pinatubonensis JMP134: studied in [Belchik 2008]
Substrates and products in Cupriavidus pinatubonensis JMP134: 2-chloro-6-hydroxy-1,4-benzoquinone + NADH -> 6-chlorobenzene-1,2,4-triol + NAD+ [Belchik 2008]; FAD + NADH -> ? [Belchik 2008]; ferricyanide + FAD + NADH -> ? [Belchik 2008]; ferricyanide + FMN + NADH -> ? [Belchik 2008]; FMN + NADH -> ? [Belchik 2008]; menadione + FAD + NADH -> ? [Belchik 2008]; menadione + FMN + NADH -> ? [Belchik 2008]
Cofactors in Cupriavidus pinatubonensis JMP134: FAD [Belchik 2008]; FMN [Belchik 2008]; NADH [Belchik 2008]
KM in Cupriavidus pinatubonensis JMP134: 0.0096 mM for FMN [Belchik 2008]; 0.0863 mM for menadione [Belchik 2008]; 0.2311 mM for NADH [Belchik 2008]
kcat in Cupriavidus pinatubonensis JMP134: 350.7 s-1 for menadione [Belchik 2008]
Specific activity in Cupriavidus pinatubonensis JMP134: 3.5 µmol/min/mg (with FMN as substrate) [Belchik 2008]; 8.1 µmol/min/mg (with ferricyanide and FAD as substrates) [Belchik 2008]; 35.3 µmol/min/mg (with menadione and FAD as substrates) [Belchik 2008]; 179.1 µmol/min/mg (with ferricyanide and FMN as substrates) [Belchik 2008]; 911.4 µmol/min/mg (with menadione and FMN as substrates) [Belchik 2008]
Subunits in Cupriavidus pinatubonensis JMP134: dimer (2 * 21000, SDS-PAGE) [Belchik 2008]
Molecular weight in Cupriavidus pinatubonensis JMP134: 21000 Da (2 * 21000, SDS-PAGE) [Belchik 2008]
Storage in Cupriavidus pinatubonensis JMP134: -80°C, KPi buffer, 10% glycerol, several months [Belchik 2008]
Cloning in Cupriavidus pinatubonensis JMP134: into the pET30-LIC vector, overexpressed in Escherichia coli BL21(DE3) [Belchik 2008]
Purification in Cupriavidus pinatubonensis JMP134: purified as a C-terminal His tag fusion by ultracentrifugation and gel filtration, to apparent homogeneity [Belchik 2008]
Application in Cupriavidus pinatubonensis JMP134: degradation (TcpB is acting as a quinone reductase for 6-chlorohydroxyquinone reduction during 2,4,6-trichlorophenol degradation, a toxic pollutant) [Belchik 2008]
Names used in Cupriavidus pinatubonensis JMP134: Quinone reductase [Belchik 2008]; TcpB [Belchik 2008]

Protein in Plasmodium falciparum: studied in [Fisher 2009]
Natural substrates and products in Plasmodium falciparum: NADH + H+ + atovaquone -> NAD+ + reduced atovaquone (atovaquone is 2-[4-(4-chlorophenyl)cyclohexyl]-3-hydroxynaphthalene-1,4-dione) [Fisher 2009]; NADH + H+ + ubiquinone -> NAD+ + ubiquinone (the enzyme plays an essential role in maintaining a reduced ubiquinone-pool during infection (Plasmodium falciparum is the causative agents of malaria). The enzyme is not only essential to parasite survival in vivo but may also contribute to the severity and outcome of disease. Type II NADH:quinone oxidoreductase the membrane-bound respiratory enzyme differs from the canonical NADH:dehydrogenase (complex I), because it is not involved in the vectorial transfer of protons across membranes. In the electron transport chain of Plasmodium, the canonical multimeric complex I (NADH:dehydrogenase) found in mammalian mitochondria is absent, and, instead, the parasite possesses five quinone-dependent oxidoreductases, namely a type II NADH:quinone oxidoreductase (PfNDH2), a malate: quinone oxidoreductase (MQO), a dihydroorotate dehydrogenase (DHOD), a glycerol-3-phosphate dehydrogenase (G3PDH), and a succinate: quinone oxidoreductase (SDH). These enzymes link cytosolic metabolism to mitochondrial metabolism, generating reducing power (ubiquinol) for the bc1 complex and an aa3-type cytochrome oxidase, enabling proton pumping and energy conservation) [Fisher 2009]
Substrates and products in Plasmodium falciparum: NADH + H+ + ubiquinone-1 -> NAD+ + ubiquinol-1 [Fisher 2009]; NADH + H+ + ubiquinone-10 -> NAD+ + ubiquinol-10 [Fisher 2009]; NADPH + H+ + ubiquinone-1 -> NADP+ + ubiquinol-1 [Fisher 2009]; NADPH + H+ + ubiquinone-10 -> NADP+ + ubiquinol-10 [Fisher 2009]
Cofactors in Plasmodium falciparum: FAD [Fisher 2009]; NADH (PfNDH2 can use both NADH and NADPH as electron donor) [Fisher 2009]; NADH (NDH2 can use both NADH and NADPH as electron donor) [Fisher 2009]; NADPH (PfNDH2 can use both NADH and NADPH as electron donor) [Fisher 2009]; NADPH (NDH2 can use both NADH and NADPH as electron donor) [Fisher 2009]
Inhibitors (-) in Plasmodium falciparum: 1-hydroxy-2-dodecyl-4(1H)-quinolone [Fisher 2009]; 1-hydroxy-2-dodecyl-4(1H)quinolone [Fisher 2009]; 1-hydroxy-2-octyl-4(1H)quinolone [Fisher 2009]; diphenylene iodonium chloride [Fisher 2009]
KM in Plasmodium falciparum: 0.0051 mM for NADH (cosubstrate: decylubiquinone) [Fisher 2009]; 0.0167 mM for NADH (cosubstrate: ubiquinone-1) [Fisher 2009]
Localisation in Plasmodium falciparum: membrane (the membrane-bound respiratory enzymes differs from the canonical NADH: dehydrogenase (complex I), because it is not involved in the vectorial transfer of protons across membranes. The enzyme possesses an amphipathic alpha-helix, which is likely to anchor the enzyme into the lipid bilayer) [Fisher 2009]
pH optimum in Plasmodium falciparum: 7.5 (assay at) [Fisher 2009]
Stability in Plasmodium falciparum: not stable to repeated freeze-thaw cycles [Fisher 2009]
Storage in Plasmodium falciparum: -80°C, stable for at least 6 months [Fisher 2009]
Cloning in Plasmodium falciparum: expressed in Escherichia coli NADH dehydrogenase knockout strain ANN0222 [Fisher 2009]; expression in Escherichia coli [Fisher 2009]
Names used in Plasmodium falciparum: NDH2 [Fisher 2009]; PfNdh2 [Fisher 2009]; type II NADH: quinone oxidoreductase [Fisher 2009]

Protein in Glycine max: studied in [Rescigno 1995]
Substrates and products in Glycine max: 5,8-dihydroxynaphthoquinone + NAD(P)H -> 5,8-dihydroxynaphthohydroquinone + NAD(P)+ [Rescigno 1995]; 6-hydroxydopaminequinone + NAD(P)H -> 6-hydroxydopaminehydroquinone + NAD(P)+ [Rescigno 1995]; 6-hydroxydopaquinone + NAD(P)H -> 6-hydroxydopahydroquinone + NAD(P)+ [Rescigno 1995]; juglone + NAD(P)H -> dihydrojuglone + NAD(P)+ [Rescigno 1995]; K3[Fe(CN)6] + NAD(P)H -> K4[Fe(CN)6] + NAD(P)+ [Rescigno 1995]; NAD(P)H + H+ + oxidized 2,6-dichlorophenolindophenol -> NAD(P)+ + reduced 2,6-dichlorophenolindophenol [Rescigno 1995]; NADH + H+ + 2,6-dichlorophenolindophenol <=> NAD+ + reduced 2,6-dichlorophenolindophenol [Rescigno 1995]
Inhibitors (-) in Glycine max: 3,3'-methylene-bis(4-hydroxycoumarin) (0.04 mM, complete inhibition) [Rescigno 1995]; Alizarin Red S (0.04 mM, 38% inhibition) [Rescigno 1995]; Cibacron Blue F3G-A (0.04 mM, 75% inhibition) [Rescigno 1995]; Procion blue MX-R (0.04 mM, 75% inhibition) [Rescigno 1995]
KM in Glycine max: 0.19 mM for NADPH [Rescigno 1995]; 0.341 mM for NADH [Rescigno 1995]
Specific activity in Glycine max: 2469 µmol/min/mg [Rescigno 1995]
Source tissue in Glycine max: seed [Rescigno 1995]
Subunits in Glycine max: dimer (2 * 21900, SDS-PAGE) [Rescigno 1995]
Molecular weight in Glycine max: 21900 Da (2 * 21900, SDS-PAGE) [Rescigno 1995]; 61600 Da (gel filtration) [Rescigno 1995]
pH optimum in Glycine max: 7.5 (60% activity at pH 9.0) [Rescigno 1995]
Temperature optimum in Glycine max: 30-43 °C (decrease above) [Rescigno 1995]
Purification in Glycine max: Agarose cibacron blue, AH-Sepharose, CM-cellulose, Sephacryl S-200 HR [Rescigno 1995]

Protein in Ricinus communis: castor bean, enzymes DI and DII [Viljoen 1983]
Natural substrates and products in Ricinus communis: quinone + NAD(P)H -> hydroquinone + NAD(P)+ (possible role in seed germination) [Viljoen 1983]
Cofactors in Ricinus communis: NADH [Viljoen 1983]; NADPH [Viljoen 1983]
Inhibitors (-) in Ricinus communis: 2,4-dinitrophenol [Viljoen 1983]; 5,5'-dithiobis(2-nitrobenzoic acid) [Viljoen 1983]; DTT [Viljoen 1983]; EDTA [Viljoen 1983]; iodoacetic acid [Viljoen 1983]; Thenoyltrifluoroacetone [Viljoen 1983]
Source tissue in Ricinus communis: seed [Viljoen 1983]
Subunits in Ricinus communis: monomer (1 * 67000, enzyme DI, SDS-PAGE) [Viljoen 1983]; monomer (1 * 63000, enzyme DII, SDS-PAGE) [Viljoen 1983]
Molecular weight in Ricinus communis: 60260 Da (enzyme DII, gel filtration, SDS-PAGE, amino acid analysis) [Viljoen 1983]; 63000 Da (1 * 63000, enzyme DII, SDS-PAGE) [Viljoen 1983]; 66070 Da (enzyme DI, gel filtration, SDS-PAGE, amino acid analysis) [Viljoen 1983]; 67000 Da (1 * 67000, enzyme DI, SDS-PAGE) [Viljoen 1983]
pH optimum in Ricinus communis: 7-8.5 [Viljoen 1983]
pH range in Ricinus communis: 5-9.5 [Viljoen 1983]
Storage in Ricinus communis: 5°C, 0.05 M sodium phosphate, pH 8, enzyme D-II is stable for 1 month, enzyme D-I loses 30% of its activity after 1 week [Viljoen 1983]
Purification in Ricinus communis: 2 isoenzymes: D-I, D-II [Viljoen 1983]

Protein in Clostridium tyrobutyricum: studied in [Petitdemange 1980]
Reaction and mechanism in Clostridium tyrobutyricum: NAD(P)H + H+ + a quinone = NAD(P)+ + a hydroquinone (ping-pong mechanism) [Petitdemange 1980]
Substrates and products in Clostridium tyrobutyricum: 1,4-naphthoquinone + NAD(P)H -> 1,4-naphthohydroquinone + NAD(P)+ [Petitdemange 1980]; benzoquinone + 2 NAD(P)H + H+ -> benzohydroquinone + 2 NAD(P)+ (no activity with coenzyme Q6 and vitamin K1) [Petitdemange 1980]; menadione + NADH + H+ <=> menadiol + NAD+ [Petitdemange 1980]; NAD(P)H + H+ + oxidized 2,6-dichlorophenolindophenol -> NAD(P)+ + reduced 2,6-dichlorophenolindophenol (low activity) [Petitdemange 1980]
Cofactors in Clostridium tyrobutyricum: FMN (contains FNN as prosthetic group) [Petitdemange 1980]; NADH [Petitdemange 1980]; NADPH [Petitdemange 1980]
Inhibitors (-) in Clostridium tyrobutyricum: 3,3'-methylene-bis(4-hydroxycoumarin) [Petitdemange 1980]; not inhibited by o-phenanthroline, KCN, quinacrine, EDTA and 2,3-dimercapto-1-propanol [Petitdemange 1980]; p-chloromercuribenzoate [Petitdemange 1980]
KM in Clostridium tyrobutyricum: 0.0025 mM for FMN [Petitdemange 1980]; 0.035 mM for menadione (cofactor NADH) [Petitdemange 1980]; 0.223 mM for NADH (cofactor menadione) [Petitdemange 1980]; 0.34 mM for NADPH (acceptor menadione) [Petitdemange 1980]
Specific activity in Clostridium tyrobutyricum: 46.2 µmol/min/mg [Petitdemange 1980]
Subunits in Clostridium tyrobutyricum: monomer (1 * 60000, SDS-PAGE) [Petitdemange 1980]
Molecular weight in Clostridium tyrobutyricum: 60000 Da (gel filtration) [Petitdemange 1980]
pH optimum in Clostridium tyrobutyricum: 4.4 (plateau region from pH 6.0-7.5 with 70% activity) [Petitdemange 1980]

References:
[Wosilait 1960] Wosilait, W.D. The reduction of vitamin K1 by an enzyme from dog liver (1960), J. Biol. Chem., 235, 1196-1201.
[Petitdemange 1980] Petitdemange, H.; Marczak, R.; Raval, G.; Gay, R. Menadione reductase from Clostridium tyrobutyricum (1980), Can. J. Microbiol., 26, 324-329.
[Viljoen 1983] Viljoen, C.C.; Cloete, F.; Botes, D.P.; Kruger, H. Isolation and characterization of NAD(P)H-dehydrogenases from seeds of the castor bean (1983), Phytochemistry, 22, 365-370.
[Rescigno 1995] Rescigno, A.; Sollai, F.; Masala, S.; Porcu, M.C.; Sanjust, E.; Rinaldi, A.C.; Curreli, N.; Grifi, D.; Rinaldi, A. Purification and characterization of an NAD(P)H:quinone oxidoreductase from Glycine max seedlings (1995), Prep. Biochem., 25, 57-67.
[Sanchez 2001] Sanchez, L.B.; Elmendorf, H.; Nash, T.E.; Muller, M. NAD(P)H:menadione oxidoreductase of the amitochondriate eukaryote Giardia lamblia: a simpler homologue of the vertebrate enzyme (2001), Microbiology, 147, 561-570.
[Chareonthiphakorn 2002] Chareonthiphakorn, N.; Wititsuwannakul, D.; Golan-Goldhirsh, A.; Wititsuwannakul, R. Purification and characterization of NAD(P)H quinone reductase from the latex of Hevea brasiliensis Müll.-Arg. (Euphorbiaceae) (2002), Phytochemistry, 61, 123-128.
[Patridge 2006] Patridge, E.V.; Ferry, J.G. WrbA from Escherichia coli and Archaeoglobus fulgidus is an NAD(P)H:quinone oxidoreductase (2006), J. Bacteriol., 188, 3498-3506.
[Gonzalez 2005] Gonzalez, C.F.; Ackerley, D.F.; Lynch, S.V.; Matin, A. ChrR, a soluble quinone reductase of Pseudomonas putida that defends against H2O2. (2005), J. Biol. Chem., 280, 22590-22595.
[Belchik 2008] Belchik, S.M.; Xun, L. Functions of flavin reductase and quinone reductase in 2,4,6-trichlorophenol degradation by Cupriavidus necator JMP134 (2008), J. Bacteriol., 190, 1615-1619.
[Bafana 2008] Bafana, A.; Chakrabarti, T. Lateral gene transfer in phylogeny of azoreductase enzyme (2008), Comput. Biol. Chem., 32, 191-197.
[Fisher 2009] Fisher, N.; Warman, A.J.; Ward, S.A.; Biagini, G.A. Type II NADH:quinone oxidoreductases of Plasmodium falciparum and Mycobacterium tuberculosis kinetic and high-throughput assays (2009), Methods Enzymol., 456, 303-320.
[Murai 2010] Murai, M.; Yamashita, T.; Senoh, M.; Mashimo, Y.; Kataoka, M.; Kosaka, H.; Matsuno-Yagi, A.; Yagi, T.; Miyoshi, H. Characterization of the ubiquinone binding site in the alternative NADH-quinone oxidoreductase of Saccharomyces cerevisiae by photoaffinity labeling (2010), Biochemistry, 49, 2973-2980.
[Ian Menz 1996] Ian Menz, R.; Day, D. Purification and characterization of a 43-kDa rotenone-insensitive NADH dehydrogenase from plant mitochondria (1996), J. Biol. Chem., 271, 23117-23120.
[Zafar 2009] Zafar, M.; Tasca, F.; Gorton, L.; Patridge, E.; Ferry, J.; Nöll, G. Tryptophan repressor-binding proteins from Escherichia coli and Archaeoglobus fulgidus as new catalysts for 1,4-dihydronicotinamide adenine dinucleotide-dependent amperometric biosensors and biofuel cells (2009), Anal. Chem., 81, 4082-4088.